Cisapride
Oryctolagus cuniculus, Comparative Toxicogenomics Database, MeSH D020117

Effects on cell and tissue processes:
- Cisapride results in decreased inward rectifier potassium channel activity, in Heart Ventricles, Muscle Cells, Cells, Cultured (PMID 30561737)
- Cisapride results in increased negative regulation of inward rectifier potassium channel activity, in Heart Ventricles, Muscle Cells, Cells, Cultured (PMID 30561737)
- Cisapride affects regulation of ventricular cardiac muscle cell action potential, in Heart Ventricles, Muscle Cells, Cells, Cultured (PMID 30561737)
